# References for The Insulin Secretion-regulating Lipid Transporter TMEM24 (TMEM24) Family (TC 8.A.78)

Johnson, B., M. Iuliano, T.T. Lam, T. Biederer, and P.V. De Camilli. (2024). A complex of the lipid transport ER proteins TMEM24 and C2CD2 with band 4.1 at cell-cell contacts. J. Cell Biol. 223:.
Lees, J.A., M. Messa, E.W. Sun, H. Wheeler, F. Torta, M.R. Wenk, P. De Camilli, and K.M. Reinisch. (2017). Lipid transport by TMEM24 at ER-plasma membrane contacts regulates pulsatile insulin secretion. Science 355:.